Curated chemical-gene interactions, Comparative Toxicogenomics Database
Organism: Rattus norvegicus

Interactions in context:
- [[Aldosterone co-treated with Mifepristone] results in increased abundance of the compound] which results in increased activity of CS protein (PMID 1328298)

Effects on cell and tissue processes:
- [[Aldosterone co-treated with Mifepristone] results in increased abundance of the compound] which results in increased positive regulation of sodium ion transport, in Kidney Tubules, Collecting, Cells, Cultured (PMID 1328298)
- benzamil inhibits the reaction [[[Aldosterone co-treated with Mifepristone] results in increased abundance of the compound] which results in increased positive regulation of sodium ion transport], in Kidney Tubules, Collecting, Cells, Cultured (PMID 1328298)
- Colchicine inhibits the reaction [[[Aldosterone co-treated with Mifepristone] results in increased abundance of the compound] which results in increased positive regulation of sodium ion transport], in Kidney Tubules, Collecting, Cells, Cultured (PMID 1328298)
- Cycloheximide inhibits the reaction [[[Aldosterone co-treated with Mifepristone] results in increased abundance of the compound] which results in increased positive regulation of sodium ion transport], in Kidney Tubules, Collecting, Cells, Cultured (PMID 1328298)

Compound: Mineralocorticoids (MeSH D008901)
